Systemic inflammatory network driven by HMGB1 in T2DM complications
HMGB1: a key molecule linking chronic inflammation to complications in type 2 diabetes mellitus and a target for exercise intervention. Fu Pengyu, et al. Front Endocrinol (Lausanne). 2026 Feb 27;17(NA). PMC12982016, F2

Systemic inflammatory network driven by HMGB1 in T2DM complications. Metabolic disturbances promote the release of HMGB1, which activates inflammatory signaling predominantly through TLR4 and RAGE receptors. This triggers downstream NF−κB pathways, leading to oxidative stress, cytokine production, and a pro-inflammatory environment. Consequently, this cascade contributes to multi-organ injury, including myocyte atrophy, vascular inflammation, cardiac fibrosis, adipocyte stress, renal/hepatic damage, and neuroinflammation via microglial activation, collectively linking metabolic stress to systemic complications. HMGB1, High-mobility group box 1; FFA, free fatty acids; TLR4, Toll-like receptor 4; RAGE, Receptor for advanced glycation end products; NF-κB, Nuclear factor-kappa B; NLRP3, Nucleotide-binding oligomerization domain-like receptor protein 3

Possible Homo sapiens genes, matched automatically to the figure's text: TLR4, NLRP3, HMGB1
